# PHYH, phytanoyl-CoA 2-hydroxylase (Homo sapiens)

Lipid-related gene in the LIPID MAPS Proteome Database (LMP000590). Gene ID 5264. UniProt O14832.

Synonyms: LN1; LNAP1; PAHX; PHYH1; RD
Alternate names: phytanoyl-CoA dioxygenase, peroxisomal; phytanic acid oxidase; phytanoil-CoA alpha hydroxylase; phytanoyl-CoA alpha-hydroxylase; phytanoyl-CoA 2 oxoglutarate dioxygenase
Map Location: 10p13
EC Number: 1.14.11.18
Summary: This gene is a member of the PhyH family and encodes a peroxisomal protein that is involved in the alpha-oxidation of 3-methyl branched fatty acids. Specifically, this protein converts phytanoyl-CoA to 2-hydroxyphytanoyl-CoA. Mutations in this gene have been associated with Refsum disease (RD) and deficient protein activity has been associated with Zellweger syndrome and rhizomelic chondrodysplasia punctata. Alternate transcriptional splice variants, encoding different isoforms, have been characterized. [provided by RefSeq, Jul 2008]
Catalytic Activity: Phytanoyl-CoA + 2-oxoglutarate + O(2) = 2- hydroxyphytanoyl-CoA + succinate + CO(2).
Cofactor: Name=Fe cation; Xref=ChEBI
Cofactor: Name=L-ascorbate; Xref=ChEBI
Disease: Refsum disease (RD) [MIM
Function: Converts phytanoyl-CoA to 2-hydroxyphytanoyl-CoA.
Pathway: Lipid metabolism; fatty acid metabolism.
Similarity: Belongs to the PhyH family.
Subcellular Location: Peroxisome.
Subunit: Interacts specifically with the immunophilin FKBP52 and PHYHIP. {ECO
Tissue Specificity: Expressed in liver, kidney, and T-cells, but not in spleen, brain, heart, lung and skeletal muscle.
KEGG pathways: Peroxisome
BioCyc pathways: fatty acid alpha-oxidation II
Reactome pathways: Alpha-oxidation of phytanate
GO function: cofactor binding (IDA); electron carrier activity (TAS); L-ascorbic acid binding (IEA); metal ion binding (IEA); phytanoyl-CoA dioxygenase activity (IDA)
GO process: cellular lipid metabolic process (TAS); fatty acid alpha-oxidation (IDA); isoprenoid metabolic process (IDA); methyl-branched fatty acid metabolic process (IDA); small molecule metabolic process (TAS)
GO component: mitochondrion (IEA); peroxisomal matrix (TAS); peroxisome (IDA)
Domains: Phytanoyl-CoA dioxygenase